Organism: Haloquadratum walsbyi (strain DSM 16790 / HBSQ001)

Sub-pathway: carbamoyl phosphate from L-arginine
Step 2 of 2: Ornithine carbamoyltransferase, gene arcB (HQ_3719A), UniProt Q18E28, EC 2.1.3.3
  carbamoyl phosphate + L-ornithine = L-citrulline + phosphate + H(+) [RHEA:19513]
  Location: Cytoplasm
  Evidence for the pathway: by sequence model

Pathway: L-arginine degradation via ADI pathway (amino-acid degradation) in Haloquadratum walsbyi (strain DSM 16790 / HBSQ001).
